EC 4.1.2.23: 3-deoxy-D-manno-octulosonate aldolase (BRENDA)
Reaction: 3-deoxy-D-manno-octulosonate = pyruvate + D-arabinose
Class: Lyases > Carbon-carbon lyases > Aldehyde-lyases
Synonyms: aldolase, 2-keto-3-deoxyoctonate, 3-deoxyoctulosonic aldolase, 2-keto-3-deoxyoctonic aldolase, 3-deoxy-D-manno-octulosonic aldolase, KDO aldolase, 2-dehydro-3-deoxyphosphooctonate aldolase, KdsA, RS-aldolase, L-3-deoxy-manno-2-octulosonic acid aldolase, L-KDO aldolase, D-sialic acid aldolase mutant V251I
BRENDA pathways: degradation of sugar acids
MetaCyc pathways: D-galacturonate degradation IV

Protein:
- Enterobacter cloacae, Salmonella enterica subsp. enterica serovar Adelaide, Salmonella enterica subsp. enterica serovar Typhimurium, Escherichia coli, Klebsiella aerogenes, Pantoea agglomerans, Pectobacterium carotovorum, Proteus vulgaris, Pseudomonas aeruginosa, Pseudomonas chlororaphis, Pseudomonas fluorescens, Pseudomonas putida, Serratia marcescens, Microbacterium barkeri, Morus alba [Wood 1972, Ghalambor 1966a, Ghalambor 1966b, Wong 1999, Knappmann 1990, Sugai 1993, Chou 2011, Yang 2015]
- KDO-37-2; Microbacterium barkeri, Microbacterium barkeri KDO-37-2 [Wong 1999]
- strain 0111, strain B, strain K-12; Escherichia coli [Wong 1999]

Reaction and mechanism:
- 3-deoxy-D-manno-octulosonate = pyruvate + D-arabinose (attack of pyruvate takes place on the re face of the carbonyl group of aceptor substrates); Microbacterium barkeri [Sugai 1993]
- 3-deoxy-D-manno-octulosonate = pyruvate + D-arabinose (the enzyme may accept the open form of aldoses as acceptors in the aldol condensation); Microbacterium barkeri [Wong 1999]

Natural substrates and products:
- 3-deoxy-D-manno-octulosonate -> ?; Enterobacter cloacae [Knappmann 1990]
- 3-deoxy-D-manno-octulosonate -> ? (inducible enzyme); Enterobacter cloacae [Ghalambor 1966b]
- 3-deoxy-D-manno-octulosonate -> ? (no significant induction found); Escherichia coli, Pseudomonas fluorescens, Klebsiella aerogenes, Pseudomonas aeruginosa, Pseudomonas putida, Serratia marcescens, Proteus vulgaris, Pantoea agglomerans, Pectobacterium carotovorum, Pseudomonas chlororaphis [Knappmann 1990]
- 3-deoxy-D-manno-octulosonate -> pyruvate + D-arabinose; Morus alba [Yang 2015]

Substrates and products:
- 3-deoxy-D-manno-octulosonate -> pyruvate + D-arabinose; Enterobacter cloacae, Salmonella enterica subsp. enterica serovar Typhimurium, Escherichia coli, Microbacterium barkeri, Salmonella enterica subsp. enterica serovar Adelaide, Microbacterium barkeri KDO-37-2, Pseudomonas fluorescens, Klebsiella aerogenes, Pseudomonas aeruginosa, Pseudomonas putida, Serratia marcescens, Proteus vulgaris, Pantoea agglomerans, Pectobacterium carotovorum, Pseudomonas chlororaphis [Wood 1972, Ghalambor 1966a, Ghalambor 1966b, Wong 1999, Knappmann 1990, Sugai 1993]
- 3-deoxy-L-manno-octulosonate <=> pyruvate + L-arabinose; Escherichia coli [Chou 2011]
- D-sialic acid <=> N-acetyl-D-mannosamine + pyruvate (the RS-aldolase has a 5.8fold higher cleavage rate toward 3-deoxy-L-manno-octulosonate than toward D-sialic acid); Escherichia coli [Chou 2011]
- N-acetyl-D-mannosamine + pyruvate <=> D-sialic acid; Escherichia coli [Chou 2011]
- pyruvate + 2-deoxy-2-fluoro-D-arabinose -> 3,5-dideoxy-5-fluoro-alpha-D-manno-2-octulosonic acid (at 46% of the activity with D-arabinose); Microbacterium barkeri [Wong 1999, Sugai 1993]
- pyruvate + 2-deoxy-D-ribose -> 3,5-dideoxy-alpha-D-manno-2-octulosonic acid (at 71% of the activity with D-arabinose); Microbacterium barkeri, Microbacterium barkeri KDO-37-2 [Wong 1999, Sugai 1993]
- pyruvate + 5-azido-2,5-dideoxy-D-ribose -> ? (at 15% of the activity with D-arabinose); Microbacterium barkeri [Wong 1999, Sugai 1993]
- pyruvate + D-altrose -> D-erythrose + D-glyceraldehyde (at 25% of the activity with D-arabinose); Microbacterium barkeri [Wong 1999, Sugai 1993]
- pyruvate + D-arabinose -> 3-deoxy-D-manno-octulosonate; Enterobacter cloacae [Wood 1972, Ghalambor 1966a, Ghalambor 1966b, Knappmann 1990]
- pyruvate + D-arabinose -> 3-deoxy-D-manno-octulosonate (product: 3-deoxy-D-manno-2-octulosonate); Microbacterium barkeri [Sugai 1993]
- pyruvate + D-erythrose -> ? (at 93% of the activity with D-arabinose); Microbacterium barkeri, Microbacterium barkeri KDO-37-2 [Wong 1999, Sugai 1993]
- pyruvate + D-glyceraldehyde -> 2-dehydro-3-deoxy-D-galactonate (at 23% of the activity with D-arabinose); Microbacterium barkeri [Wong 1999, Sugai 1993]
- pyruvate + D-lyxose -> ? (at 35% of the activity with D-arabinose); Microbacterium barkeri [Wong 1999, Sugai 1993]
- pyruvate + D-ribose -> 3-deoxy-L-glycero-L-galacto-2-nonulosonic acid (at 72% of the activity with D-arabinose); Microbacterium barkeri [Sugai 1993]
- pyruvate + D-ribose -> ?; Enterobacter cloacae [Wood 1972, Wong 1999, Knappmann 1990]
- pyruvate + D-ribose -> ? (at 72% of the activity with D-arabinose); Microbacterium barkeri, Microbacterium barkeri KDO-37-2 [Wong 1999]
- pyruvate + D-ribose -> ? (at about 30% of the activity with D-arabinose); Enterobacter cloacae [Ghalambor 1966a]
- pyruvate + D-threose -> ? (at 128% of the activity with D-arabinose); Microbacterium barkeri, Microbacterium barkeri KDO-37-2 [Wong 1999, Sugai 1993]
- pyruvate + L-arabinose <=> 3-deoxy-L-manno-octulosonate; Escherichia coli [Chou 2011]
- pyruvate + L-glyceraldehyde -> 2-keto-3-deoxy-L-gluconic acid (at 36% of the activity with D-arabinose); Microbacterium barkeri [Wong 1999, Sugai 1993]
- pyruvate + L-mannose -> 3-deoxy-alpha-D-arabino-2-heptulosonic acid; Microbacterium barkeri [Sugai 1993]

Metals and ions:
- sulfate (one sulfate ion is found adjacent to the side chain of Lys-165 in the active site and another one on the surface of RS-aldolase); Escherichia coli [Chou 2011]

KM:
- 1.2 mM for 3-deoxy-D-manno-octulosonate; Microbacterium barkeri [Wong 1999]
- 181 mM for N-acetyl-D-mannosamine (in 50 mM Tris-HCl, pH 7.8, at 37°C); Escherichia coli [Chou 2011]
- 199 mM for L-arabinose (in 50 mM Tris-HCl, pH 7.8, at 37°C); Escherichia coli [Chou 2011]
- 6 mM for 3-deoxy-D-manno-octulosonate; Enterobacter cloacae [Wood 1972, Ghalambor 1966a, Ghalambor 1966b]

kcat:
- 1.1 s-1 for N-acetyl-D-mannosamine (in 50 mM Tris-HCl, pH 7.8, at 37°C); Escherichia coli [Chou 2011]
- 7.3 s-1 for L-arabinose (in 50 mM Tris-HCl, pH 7.8, at 37°C); Escherichia coli [Chou 2011]

kcat/KM:
- 0.0055 mM-1 s-1 for N-acetyl-D-mannosamine (in 50 mM Tris-HCl, pH 7.8, at 37°C); Escherichia coli [Chou 2011]
- 0.04 mM-1 s-1 for L-arabinose (in 50 mM Tris-HCl, pH 7.8, at 37°C); Escherichia coli [Chou 2011]

Function:
- physiological function (enzyme expression is important for the growth of new plant tissues, and is sensitive to harsh environments); Morus alba [Yang 2015]

Expression:
- down-regulated (enzyme expression is down-regulated under conditions of high salt or drought); Morus alba [Yang 2015]

Localisation:
- non-cytoplasmic enzyme; Escherichia coli, Pseudomonas fluorescens, Klebsiella aerogenes, Pseudomonas aeruginosa, Pseudomonas putida, Serratia marcescens, Proteus vulgaris, Pantoea agglomerans, Pectobacterium carotovorum, Pseudomonas chlororaphis [Knappmann 1990]

Source tissue:
- leaf; Morus alba [Yang 2015]

pH optimum:
- 7; Enterobacter cloacae [Wood 1972, Ghalambor 1966a, Ghalambor 1966b]

pH range:
- 6.3-7.8 (pH 6.3: about 45% of maximal activity, pH 7.8: about 65% of maximal activity); Enterobacter cloacae [Ghalambor 1966b]

Storage:
- -20°C, 10-20% loss of activity, even when the preparations are repeatedly thawed and refrozen several times over a period of one year; Enterobacter cloacae [Ghalambor 1966a]

Crystal structure:
- in complex with hydroxypyruvate, hanging drop vapor diffusion method, using 2.0 M ammonium sulfate and 0.1 M Bis-Tris, pH 6.5; Escherichia coli [Chou 2011]

Cloning:
- expressed in Escherichia coli BL21(DE3) cells; Escherichia coli [Chou 2011]

Purification:
- Ni-NTA column chromatography; Escherichia coli [Chou 2011]

Names used:
- 2-dehydro-3-deoxyphosphooctonate aldolase; Morus alba [Yang 2015]
- D-sialic acid aldolase mutant V251I (the mutant shows modified substrate specificity from D-sialic acid to 3-deoxy-L-manno-octulosonate); Escherichia coli [Chou 2011]
- KdsA; Morus alba [Yang 2015]
- L-3-deoxy-manno-2-octulosonic acid aldolase (formerly); Escherichia coli [Chou 2011]
- L-KDO aldolase (formerly); Escherichia coli [Chou 2011]
- RS-aldolase; Escherichia coli [Chou 2011]

References:
[Wood 1972] Wood, W.A. 2-Keto-3-deoxy-6-phosphogluconic and related aldolases (1972), The Enzymes, 3rd Ed. (Boyer, P. D. , ed. ), 7, 281-302.
[Ghalambor 1966a] Ghalambor, M.A.; Heath, E.C. 3-Deoxyoctulosonic acid aldolase (1966), Methods Enzymol., 9, 534-538.
[Ghalambor 1966b] Ghalambor, M.A.; Heath, E.C. The biosynthesis of cell wall lipopolysaccharide in Escherichia coli. V. Purification and properties of 3-deoxy-D-manno-octulosonate aldolase (1966), J. Biol. Chem., 241, 3222-3227.
[Wong 1999] Wong, C.H.; Sugai, T.; Shen, G.J. KDO aldolase (1999), U. S. 23pp. Cont. -in part of U. S. 5,585,261, , .
[Knappmann 1990] Knappmann, B.R.; Kula, M.R. Localization of the enzyme 3-deoxy-D-manno-2-octulosonic acid aldolase (1990), Appl. Microbiol. Biotechnol., 33, 324-329.
[Sugai 1993] Sugai, T.; Shen, G.J.; Ichikawa, Y.; Wong, C.H. Synthesis of 3-deoxy-D-manno-2-octulosonic acid (KDO) and its analogs based on KDO aldolase-catalyzed reactions (1993), J. Am. Chem. Soc., 115, 413-421.
[Chou 2011] Chou, C.Y.; Ko, T.P.; Wu, K.J.; Huang, K.F.; Lin, C.H.; Wong, C.H.; Wang, A.H. Modulation of substrate specificities of D-sialic acid aldolase through single mutations of Val-251 (2011), J. Biol. Chem., 286, 14057-14064.
[Yang 2015] Yang, X.B.; Wu, S.L.; Zhu, D.P.; Wu, H.; Jiang, T.; Qian, Y.H.; Jiao, F. Expression of the 2-dehydro-3-deoxyphosphooctonate aldolase (KdsA) gene in mulberry leaves (Morus alba L.) is down-regulated under high salt and drought stress (2015), Genet. Mol. Res., 14, 11955-11964 .